Pathway figure: HGF-MET inhibitors and potential sites of action.Abbreviations: HGF, hepatocyte growth factor; ATP, adenosine triphosphate; PSI, plexins-semaphorins-integrins; IPT, immunoglobulin-plexin-transcription
Paper: The potential roles of hepatocyte growth factor (HGF)-MET pathway inhibitors in cancer treatment. Rahul A Parikh, et al. Onco Targets Ther. 2014;7:969-983. PMC4061161, Figure 2
Candidate Homo sapiens genes, from OCR of the figure and alias matching: TRIT1, HGF, MET, CDK9
